L10_leader regulon
Bacillus licheniformis DSM 13, RegPrecise 3

Biological process: Ribosome biogenesis
Regulator family: RF00557
Regulog: L10_leader - Bacillales
Regulator type: RNA regulatory element
Size: 2 genes in 1 operons
Method: comparative genomics reconstruction; positions are relative to the first gene's start codon

Regulated operons:
Operon rplJ-rplL
  Element: AAATATGTCCATTTA... at -210 (score 84)
  rplJ (BLi00122): 50S ribosomal protein L10
  rplL (BLi00123): LSU ribosomal protein L7/L12 (P1/P2)
